OptFlux repository model iMA871: Biosynthesis of Glucocerebroside 3
Organism: an organism that the file does not name
2 reactions and 2 genes.

1. Ceramide synthase, EC 2.3.1.24
   Octadecenoyl-CoA_C39H68N7O17P3S + Sphinganine(C19:1) -> Cerebroside 2 + Coenzyme A_C21H36N7O16P3S  (cytoplasm)
   Genes: g52868

2. 2-hydroxyacylsphingosine 1-beta-glucosyltransferase, EC 2.4.1.80
   Cerebroside 1 + UDP-glucose_C15H24N2O17P2 -> Glucocerebroside 1_C48H97NO15 + UDP_C9H14N2O12P2  (cytoplasm)
   Genes: g209752

Genes: g52868, g209752